Automatic matches of the figure's words to Homo sapiens gene names (unchecked): C3, VWF, ADAMTS13
Automatic matches of the figure's words to Mus musculus gene names (unchecked): C3, Tsp1, Vwf, Adamts13

Caption: SARS-CoV-2 infection triggers activation of the complement cascade through direct interaction with viral components or virus-specific antibodies, typically resolving once the infection is cleared. However, in patients with long COVID, this activation may persist, potentially contributing to ongoing symptoms. Several proposed mechanisms of long COVID can directly activate the complement system. For example, antiherpesvirus antibodies, likely the result of herpesvirus reactivation, or autoantibodies may drive activation via the classical pathway. Insertion of TCC in the endothelial cell wall causes activation and cell damage, causing the release of TSP1 and vWF. TSP1 promotes formation of monocyte-platelet aggregates, while vWF release — coupled with reduced levels of ADAMTS13, the metalloproteinase responsible for processing vWF multimers — leads to the accumulation of large or ultralarge vWF multimers on the endothelial surface. This, in turn, promotes platelet recruitment and thrombus formation. Additionally, vWF multimers on the endothelium, along with properdin and P selectin on activated platelets, can trap C3b, fueling complement activation via the amplification loop of the alternative pathway. Uncontrolled complement activation in the vasculature leads to red blood cell lysis, causing the release of heme and activation of the alternative pathway. Finally, tissue damage resulting from acute COVID-19, autoimmunity, or viral antigen reservoirs may all contribute to the persistent complement activation observed in patients with long COVID
Paper: The role of complement in long COVID pathogenesis. Rafael Bayarri-Olmos, et al. JCI Insight. 2025 Aug 22;10(16). PMC12406719, F2
Pathway figure: Proposed drivers of complement activation in long COVID
